Ornithine carbamoyltransferase (gene ARGF, UniProt O86385, HMDBP12583); also called OTCase

Organism: Neisseria flava
EC: 2.1.3.3
Specific function: Reversibly catalyzes the transfer of the carbamoyl group from carbamoyl phosphate (CP) to the N(epsilon) atom of ornithine (ORN) to produce L-citrulline.
Domains: OTCace (PF00185), OTCace_N (PF02729)

Pathways
L-arginine biosynthesis

Associated metabolites
Carbamoyl

Gene Ontology
Biological process: arginine biosynthetic process
Cellular component: cytoplasm
Molecular function: amino acid binding; ornithine carbamoyltransferase activity

References
PMID 10368955